Endometrioid carcinoma ovary
Organism: Homo sapiens
Source: DisGeNet, disease

Members (5):
1. FER, MAP3K6, NUAK2, PLK2, TNK2